RHEA:14513: asparaginyl-tRNA synthase (glutamine-hydrolyzing) (part 2 of 3)

- Elusimicrobium minutum (strain Pei191): gatB, Aspartyl/glutamyl-tRNA(Asn/Gln) amidotransferase subunit B (B2KE80; by sequence model)
- Endomicrobium trichonymphae: gatB, Aspartyl/glutamyl-tRNA(Asn/Gln) amidotransferase subunit B (B1GZD2; by sequence model)
- Enterococcus faecalis (strain ATCC 700802 / V583): gatB, Aspartyl/glutamyl-tRNA(Asn/Gln) amidotransferase subunit B (Q837V2; by sequence model)
- Erythrobacter litoralis (strain HTCC2594): gatB, Aspartyl/glutamyl-tRNA(Asn/Gln) amidotransferase subunit B (Q2ND71; by sequence model)
- Finegoldia magna (strain ATCC 29328 / DSM 20472 / WAL 2508) (Peptostreptococcus magnus): gatB, Aspartyl/glutamyl-tRNA(Asn/Gln) amidotransferase subunit B (B0RZW3; by sequence model)
- Francisella tularensis subsp. holarctica (strain FTNF002-00 / FTA): gatB, Aspartyl/glutamyl-tRNA(Asn/Gln) amidotransferase subunit B (A7NEM0; by sequence model)
- Francisella tularensis subsp. holarctica (strain LVS): gatB, Aspartyl/glutamyl-tRNA(Asn/Gln) amidotransferase subunit B (Q2A1D9; by sequence model)
- Francisella tularensis subsp. holarctica (strain OSU18): gatB, Aspartyl/glutamyl-tRNA(Asn/Gln) amidotransferase subunit B (Q0BK41; by sequence model)
- Francisella tularensis subsp. mediasiatica (strain FSC147): gatB, Aspartyl/glutamyl-tRNA(Asn/Gln) amidotransferase subunit B (B2SEM7; by sequence model)
- Francisella tularensis subsp. novicida (strain ATCC 15482 / CCUG 33449 / U112): gatB, Aspartyl/glutamyl-tRNA(Asn/Gln) amidotransferase subunit B (A0Q8I1; by sequence model)
- Francisella tularensis subsp. tularensis (strain FSC 198): gatB, Aspartyl/glutamyl-tRNA(Asn/Gln) amidotransferase subunit B (Q14K48; by sequence model)
- Francisella tularensis subsp. tularensis (strain SCHU S4 / Schu 4): gatB, Aspartyl/glutamyl-tRNA(Asn/Gln) amidotransferase subunit B (Q5NIP5; by sequence model)
- Francisella tularensis subsp. tularensis (strain WY96-3418): gatB, Aspartyl/glutamyl-tRNA(Asn/Gln) amidotransferase subunit B (A4IVY4; by sequence model)
- Frankia casuarinae (strain DSM 45818 / CECT 9043 / HFP020203 / CcI3): gatB, Aspartyl/glutamyl-tRNA(Asn/Gln) amidotransferase subunit B (Q2J6U8; by sequence model)
- Fusobacterium nucleatum subsp. nucleatum (strain ATCC 25586 / DSM 15643 / BCRC 10681 / CIP 101130 / JCM 8532 / KCTC 2640 / LMG 13131 / VPI 4355): gatB, Aspartyl/glutamyl-tRNA(Asn/Gln) amidotransferase subunit B (Q8R680; by sequence model)
- Geobacillus kaustophilus (strain HTA426): gatB, Aspartyl/glutamyl-tRNA(Asn/Gln) amidotransferase subunit B (Q5L3B2; by sequence model)
- Geobacillus stearothermophilus (Bacillus stearothermophilus): gatB, Aspartyl/glutamyl-tRNA(Asn/Gln) amidotransferase subunit B (Q93LE1; by sequence model)
- Geobacillus thermodenitrificans (strain NG80-2): gatB, Aspartyl/glutamyl-tRNA(Asn/Gln) amidotransferase subunit B (A4IJZ3; by sequence model)
- Geobacter metallireducens (strain ATCC 53774 / DSM 7210 / GS-15): gatB, Aspartyl/glutamyl-tRNA(Asn/Gln) amidotransferase subunit B (Q39ZK2; by sequence model)
- Geobacter sp. (strain M21): gatB, Aspartyl/glutamyl-tRNA(Asn/Gln) amidotransferase subunit B (C6E6Z3; by sequence model)
- Geobacter sulfurreducens (strain ATCC 51573 / DSM 12127 / PCA): gatB, Aspartyl/glutamyl-tRNA(Asn/Gln) amidotransferase subunit B (P61343; by sequence model)
- Geotalea daltonii (strain DSM 22248 / JCM 15807 / FRC-32) (Geobacter daltonii): gatB, Aspartyl/glutamyl-tRNA(Asn/Gln) amidotransferase subunit B (B9LZ19; by sequence model)
- Geotalea uraniireducens (strain Rf4) (Geobacter uraniireducens): gatB, Aspartyl/glutamyl-tRNA(Asn/Gln) amidotransferase subunit B (A5G9J8; by sequence model)
- Gillisella ampelina (strain ATCC BAA-846 / DSM 112012 / S4) (Agrobacterium vitis): gatB, Aspartyl/glutamyl-tRNA(Asn/Gln) amidotransferase subunit B (B9JVJ7; by sequence model)
- Gloeobacter violaceus (strain ATCC 29082 / PCC 7421): gatB, Aspartyl/glutamyl-tRNA(Asn/Gln) amidotransferase subunit B (Q7NI42; by sequence model)
- Gloeothece citriformis (strain PCC 7424) (Cyanothece sp. (strain PCC 7424)): gatB, Aspartyl/glutamyl-tRNA(Asn/Gln) amidotransferase subunit B (B7KGN0; by sequence model)
- Gluconobacter oxydans (strain 621H) (Gluconobacter suboxydans): gatB, Aspartyl/glutamyl-tRNA(Asn/Gln) amidotransferase subunit B (Q5FND4; by sequence model)
- Granulibacter bethesdensis (strain ATCC BAA-1260 / CGDNIH1): gatB, Aspartyl/glutamyl-tRNA(Asn/Gln) amidotransferase subunit B (Q0BTK1; by sequence model)
- Hahella chejuensis (strain KCTC 2396): gatB, Aspartyl/glutamyl-tRNA(Asn/Gln) amidotransferase subunit B (Q2SBG4; by sequence model)
- Halalkalibacterium halodurans (strain ATCC BAA-125 / DSM 18197 / FERM 7344 / JCM 9153 / C-125) (Bacillus halodurans): gatB, Aspartyl/glutamyl-tRNA(Asn/Gln) amidotransferase subunit B (Q9Z9X0; by sequence model)
- Haloarcula marismortui (strain ATCC 43049 / DSM 3752 / JCM 8966 / VKM B-1809) (Halobacterium marismortui): gatB, Aspartyl/glutamyl-tRNA(Asn/Gln) amidotransferase subunit B (Q5V1P6; by sequence model)
- Halobacterium salinarum (strain ATCC 700922 / JCM 11081 / NRC-1) (Halobacterium halobium): gatB, Aspartyl/glutamyl-tRNA(Asn/Gln) amidotransferase subunit B (Q9HS93; by sequence model)
- Haloquadratum walsbyi (strain DSM 16790 / HBSQ001): gatB, Aspartyl/glutamyl-tRNA(Asn/Gln) amidotransferase subunit B (Q18KP9; by sequence model)
- Halorhodospira halophila (strain DSM 244 / SL1) (Ectothiorhodospira halophila (strain DSM 244 / SL1)): gatB, Aspartyl/glutamyl-tRNA(Asn/Gln) amidotransferase subunit B (A1WVR6; by sequence model)
- Helicobacter hepaticus (strain ATCC 51449 / 3B1): gatB, Aspartyl/glutamyl-tRNA(Asn/Gln) amidotransferase subunit B (Q7VI13; by sequence model)
- Helicobacter pylori (strain ATCC 700392 / 26695) (Campylobacter pylori): gatB, Aspartyl/glutamyl-tRNA(Asn/Gln) amidotransferase subunit B (O25372; by sequence model)
- Helicobacter pylori (strain HPAG1): gatB, Aspartyl/glutamyl-tRNA(Asn/Gln) amidotransferase subunit B (Q1CTL2; by sequence model)
- Helicobacter pylori (strain J99 / ATCC 700824) (Campylobacter pylori J99): gatB, Aspartyl/glutamyl-tRNA(Asn/Gln) amidotransferase subunit B (Q9ZLH6; by sequence model)
- Herminiimonas arsenicoxydans: gatB, Aspartyl/glutamyl-tRNA(Asn/Gln) amidotransferase subunit B (A4G1L3; by sequence model)
- Herpetosiphon aurantiacus (strain ATCC 23779 / DSM 785 / 114-95): gatB, Aspartyl/glutamyl-tRNA(Asn/Gln) amidotransferase subunit B (A9B5C4; by sequence model)
- Hydrogenovibrio crunogenus (strain DSM 25203 / XCL-2) (Thiomicrospira crunogena): gatB, Aspartyl/glutamyl-tRNA(Asn/Gln) amidotransferase subunit B (Q31F54; by sequence model)
- Jannaschia sp. (strain CCS1): gatB, Aspartyl/glutamyl-tRNA(Asn/Gln) amidotransferase subunit B (Q28R79; by sequence model)
- Janthinobacterium sp. (strain Marseille) (Minibacterium massiliensis): gatB, Aspartyl/glutamyl-tRNA(Asn/Gln) amidotransferase subunit B (A6SUD6; by sequence model)
- Kineococcus radiotolerans (strain ATCC BAA-149 / DSM 14245 / SRS30216): gatB, Aspartyl/glutamyl-tRNA(Asn/Gln) amidotransferase subunit B (A6W7L8; by sequence model)
- Lachnoclostridium phytofermentans (strain ATCC 700394 / DSM 18823 / ISDg) (Clostridium phytofermentans): gatB, Aspartyl/glutamyl-tRNA(Asn/Gln) amidotransferase subunit B (A9KJ27; by sequence model)
- Lachnospira eligens (strain ATCC 27750 / DSM 3376 / VPI C15-48 / C15-B4) (Eubacterium eligens): gatB, Aspartyl/glutamyl-tRNA(Asn/Gln) amidotransferase subunit B (C4Z3J5; by sequence model)
- Lacticaseibacillus casei (strain BL23) (Lactobacillus casei): gatB, Aspartyl/glutamyl-tRNA(Asn/Gln) amidotransferase subunit B (B3WD58; by sequence model)
- Lacticaseibacillus paracasei (strain ATCC 334 / BCRC 17002 / CCUG 31169 / CIP 107868 / KCTC 3260 / NRRL B-441) (Lactobacillus paracasei): gatB, Aspartyl/glutamyl-tRNA(Asn/Gln) amidotransferase subunit B (Q03AB9; by sequence model)
- Lactiplantibacillus plantarum (strain ATCC BAA-793 / NCIMB 8826 / WCFS1) (Lactobacillus plantarum): gatB, Aspartyl/glutamyl-tRNA(Asn/Gln) amidotransferase subunit B (Q88XP6; by sequence model)
- Lactobacillus acidophilus (strain ATCC 700396 / NCK56 / N2 / NCFM): gatB, Aspartyl/glutamyl-tRNA(Asn/Gln) amidotransferase subunit B (Q5FLL0; by sequence model)
- Lactobacillus delbrueckii subsp. bulgaricus (strain ATCC 11842 / DSM 20081 / BCRC 10696 / JCM 1002 / NBRC 13953 / NCIMB 11778 / NCTC 12712 / WDCM 00102 / Lb 14): gatB, Aspartyl/glutamyl-tRNA(Asn/Gln) amidotransferase subunit B (Q1GBF3; by sequence model)
- Lactobacillus delbrueckii subsp. bulgaricus (strain ATCC BAA-365 / Lb-18): gatB, Aspartyl/glutamyl-tRNA(Asn/Gln) amidotransferase subunit B (Q04BV6; by sequence model)
- Lactobacillus gasseri (strain ATCC 33323 / DSM 20243 / BCRC 14619 / CIP 102991 / JCM 1131 / KCTC 3163 / NCIMB 11718 / NCTC 13722 / AM63): gatB, Aspartyl/glutamyl-tRNA(Asn/Gln) amidotransferase subunit B (Q041K6; by sequence model)
- Lactobacillus helveticus (strain DPC 4571): gatB, Aspartyl/glutamyl-tRNA(Asn/Gln) amidotransferase subunit B (A8YTZ7; by sequence model)
- Lactobacillus johnsonii (strain CNCM I-12250 / La1 / NCC 533): gatB, Aspartyl/glutamyl-tRNA(Asn/Gln) amidotransferase subunit B (P61344; by sequence model)
- Lactococcus lactis subsp. cremoris (strain MG1363): gatB, Aspartyl/glutamyl-tRNA(Asn/Gln) amidotransferase subunit B (A2RHP6; by sequence model)
- Lactococcus lactis subsp. cremoris (strain SK11): gatB, Aspartyl/glutamyl-tRNA(Asn/Gln) amidotransferase subunit B (Q032T2; by sequence model)
- Lactococcus lactis subsp. lactis (strain IL1403) (Streptococcus lactis): gatB, Aspartyl/glutamyl-tRNA(Asn/Gln) amidotransferase subunit B (Q9CJ41; by sequence model)
- Laribacter hongkongensis (strain HLHK9): gatB, Aspartyl/glutamyl-tRNA(Asn/Gln) amidotransferase subunit B (C1D5M8; by sequence model)
- Latilactobacillus sakei subsp. sakei (strain 23K) (Lactobacillus sakei subsp. sakei): gatB, Aspartyl/glutamyl-tRNA(Asn/Gln) amidotransferase subunit B (Q38VD0; by sequence model)
- Lawsonia intracellularis (strain PHE/MN1-00): gatB, Aspartyl/glutamyl-tRNA(Asn/Gln) amidotransferase subunit B (Q1MPL6; by sequence model)
- Legionella pneumophila (strain Corby): gatB, Aspartyl/glutamyl-tRNA(Asn/Gln) amidotransferase subunit B (A5ICP3; by sequence model)
- Legionella pneumophila (strain Lens): gatB, Aspartyl/glutamyl-tRNA(Asn/Gln) amidotransferase subunit B (Q5WVV9; by sequence model)
- Legionella pneumophila (strain Paris): gatB, Aspartyl/glutamyl-tRNA(Asn/Gln) amidotransferase subunit B (Q5X4H4; by sequence model)
- Legionella pneumophila subsp. pneumophila (strain Philadelphia 1 / ATCC 33152 / DSM 7513): gatB, Aspartyl/glutamyl-tRNA(Asn/Gln) amidotransferase subunit B (Q5ZUQ6; by sequence model)
- Leifsonia xyli subsp. xyli (strain CTCB07): gatB, Aspartyl/glutamyl-tRNA(Asn/Gln) amidotransferase subunit B (Q6AEE9; by sequence model)
- Leptospira biflexa serovar Patoc (strain Patoc 1 / ATCC 23582 / Paris): gatB, Aspartyl/glutamyl-tRNA(Asn/Gln) amidotransferase subunit B (B0SNZ7; by sequence model)
- Leptospira biflexa serovar Patoc (strain Patoc 1 / Ames): gatB, Aspartyl/glutamyl-tRNA(Asn/Gln) amidotransferase subunit B (B0SFE8; by sequence model)
- Leptospira borgpetersenii serovar Hardjo-bovis (strain JB197): gatB, Aspartyl/glutamyl-tRNA(Asn/Gln) amidotransferase subunit B (Q04PH9; by sequence model)
- Leptospira borgpetersenii serovar Hardjo-bovis (strain L550): gatB, Aspartyl/glutamyl-tRNA(Asn/Gln) amidotransferase subunit B (Q055U6; by sequence model)
- Leptospira interrogans serogroup Icterohaemorrhagiae serovar Lai (strain 56601): gatB, Aspartyl/glutamyl-tRNA(Asn/Gln) amidotransferase subunit B (Q8F9D9; by sequence model)
- Leptospira interrogans serogroup Icterohaemorrhagiae serovar copenhageni (strain Fiocruz L1-130): gatB, Aspartyl/glutamyl-tRNA(Asn/Gln) amidotransferase subunit B (Q72VS5; by sequence model)
- Levilactobacillus brevis (strain ATCC 367 / BCRC 12310 / CIP 105137 / JCM 1170 / LMG 11437 / NCIMB 947 / NCTC 947) (Lactobacillus brevis): gatB, Aspartyl/glutamyl-tRNA(Asn/Gln) amidotransferase subunit B (Q03Q17; by sequence model)
- Ligilactobacillus salivarius (strain UCC118) (Lactobacillus salivarius): gatB, Aspartyl/glutamyl-tRNA(Asn/Gln) amidotransferase subunit B (Q1WSI0; by sequence model)
- Limosilactobacillus fermentum (strain NBRC 3956 / LMG 18251) (Lactobacillus fermentum): gatB, Aspartyl/glutamyl-tRNA(Asn/Gln) amidotransferase subunit B (B2GDS5; by sequence model)
- Limosilactobacillus reuteri (strain DSM 20016) (Lactobacillus reuteri): gatB, Aspartyl/glutamyl-tRNA(Asn/Gln) amidotransferase subunit B (A5VLG2; by sequence model)
- Limosilactobacillus reuteri subsp. reuteri (strain JCM 1112) (Lactobacillus reuteri): gatB, Aspartyl/glutamyl-tRNA(Asn/Gln) amidotransferase subunit B (B2G8T5; by sequence model)
- Listeria innocua serovar 6a (strain ATCC BAA-680 / CLIP 11262): gatB, Aspartyl/glutamyl-tRNA(Asn/Gln) amidotransferase subunit B (Q92AQ4; by sequence model)
- Listeria monocytogenes serotype 4a (strain HCC23): gatB, Aspartyl/glutamyl-tRNA(Asn/Gln) amidotransferase subunit B (B8DFG9; by sequence model)
- Listeria monocytogenes serotype 4b (strain CLIP80459): gatB, Aspartyl/glutamyl-tRNA(Asn/Gln) amidotransferase subunit B (C1KW53; by sequence model)
- Listeria monocytogenes serotype 4b (strain F2365): gatB, Aspartyl/glutamyl-tRNA(Asn/Gln) amidotransferase subunit B (Q71YR4; by sequence model)
- Listeria monocytogenes serovar 1/2a (strain ATCC BAA-679 / EGD-e): gatB, Aspartyl/glutamyl-tRNA(Asn/Gln) amidotransferase subunit B (Q8Y6D3; by sequence model)
- Listeria welshimeri serovar 6b (strain ATCC 35897 / DSM 20650 / CCUG 15529 / CIP 8149 / NCTC 11857 / SLCC 5334 / V8): gatB, Aspartyl/glutamyl-tRNA(Asn/Gln) amidotransferase subunit B (A0AJK7; by sequence model)
- Lysinibacillus sphaericus (strain C3-41): gatB, Aspartyl/glutamyl-tRNA(Asn/Gln) amidotransferase subunit B (B1HTX0; by sequence model)
- Macrococcoides caseolyticum (strain JCSC5402) (Macrococcus caseolyticus): gatB, Aspartyl/glutamyl-tRNA(Asn/Gln) amidotransferase subunit B (B9E825; by sequence model)
- Malacoplasma penetrans (strain HF-2) (Mycoplasma penetrans): gatB, Aspartyl/glutamyl-tRNA(Asn/Gln) amidotransferase subunit B (Q8EWJ2; by sequence model)
- Marinobacter nauticus (strain ATCC 700491 / DSM 11845 / VT8) (Marinobacter aquaeolei): gatB, Aspartyl/glutamyl-tRNA(Asn/Gln) amidotransferase subunit B (A1U487; by sequence model)
- Marinomonas sp. (strain MWYL1): gatB, Aspartyl/glutamyl-tRNA(Asn/Gln) amidotransferase subunit B (A6VWM9; by sequence model)
- Mesoplasma florum (strain ATCC 33453 / NBRC 100688 / NCTC 11704 / L1) (Acholeplasma florum): gatB, Aspartyl/glutamyl-tRNA(Asn/Gln) amidotransferase subunit B (Q6F1V4; by sequence model)
- Mesorhizobium japonicum (strain LMG 29417 / CECT 9101 / MAFF 303099) (Mesorhizobium loti (strain MAFF 303099)): gatB, Aspartyl/glutamyl-tRNA(Asn/Gln) amidotransferase subunit B (Q98ND3; by sequence model)
- Methanobrevibacter smithii (strain ATCC 35061 / DSM 861 / OCM 144 / PS): gatB, Aspartyl/glutamyl-tRNA(Asn/Gln) amidotransferase subunit B (A5UM78; by sequence model)
- Methanocaldococcus jannaschii (strain ATCC 43067 / DSM 2661 / JAL-1 / JCM 10045 / NBRC 100440) (Methanococcus jannaschii): gatB, Aspartyl/glutamyl-tRNA(Asn/Gln) amidotransferase subunit B (Q57624; by sequence model); MJ0243, Probable glutamyl-tRNA(Gln) amidotransferase subunit C (Q57694)
- Methanococcoides burtonii (strain DSM 6242 / NBRC 107633 / OCM 468 / ACE-M): gatB, Aspartyl/glutamyl-tRNA(Asn/Gln) amidotransferase subunit B (Q12VH2; by sequence model)
- Methanococcus aeolicus (strain ATCC BAA-1280 / DSM 17508 / OCM 812 / Nankai-3): gatB, Aspartyl/glutamyl-tRNA(Asn/Gln) amidotransferase subunit B (A6UU57; by sequence model)
- Methanococcus maripaludis (strain C5 / ATCC BAA-1333): gatB, Aspartyl/glutamyl-tRNA(Asn/Gln) amidotransferase subunit B (A4FXX9; by sequence model)
- Methanococcus maripaludis (strain C6 / ATCC BAA-1332): gatB, Aspartyl/glutamyl-tRNA(Asn/Gln) amidotransferase subunit B (A9AAZ8; by sequence model)
- Methanococcus maripaludis (strain C7 / ATCC BAA-1331): gatB, Aspartyl/glutamyl-tRNA(Asn/Gln) amidotransferase subunit B (A6VFN7; by sequence model)
- Methanococcus maripaludis (strain DSM 14266 / JCM 13030 / NBRC 101832 / S2 / LL): gatB, Aspartyl/glutamyl-tRNA(Asn/Gln) amidotransferase subunit B (P61350; by sequence model)
- Methanococcus vannielii (strain ATCC 35089 / DSM 1224 / JCM 13029 / OCM 148 / SB): gatB, Aspartyl/glutamyl-tRNA(Asn/Gln) amidotransferase subunit B (A6UNT0; by sequence model)
- Methanopyrus kandleri (strain AV19 / DSM 6324 / JCM 9639 / NBRC 100938): gatB, Aspartyl/glutamyl-tRNA(Asn/Gln) amidotransferase subunit B (Q8TWS2; by sequence model)
- Methanoregula boonei (strain DSM 21154 / JCM 14090 / 6A8): gatB, Aspartyl/glutamyl-tRNA(Asn/Gln) amidotransferase subunit B (A7I6L5; by sequence model)
- Methanosarcina acetivorans (strain ATCC 35395 / DSM 2834 / JCM 12185 / C2A): gatB, Aspartyl/glutamyl-tRNA(Asn/Gln) amidotransferase subunit B (Q8THJ0; by sequence model)
- Methanosarcina barkeri (strain Fusaro / DSM 804): gatB, Aspartyl/glutamyl-tRNA(Asn/Gln) amidotransferase subunit B (Q46E34; by sequence model)
- Methanosarcina mazei (strain ATCC BAA-159 / DSM 3647 / Goe1 / Go1 / JCM 11833 / OCM 88) (Methanosarcina frisia): gatB, Aspartyl/glutamyl-tRNA(Asn/Gln) amidotransferase subunit B (Q8PXJ0; by sequence model)
- Methanosphaera stadtmanae (strain ATCC 43021 / DSM 3091 / JCM 11832 / MCB-3): gatB, Aspartyl/glutamyl-tRNA(Asn/Gln) amidotransferase subunit B (Q2NHE8; by sequence model)
- Methanospirillum hungatei JF-1 (strain ATCC 27890 / DSM 864 / NBRC 100397 / JF-1): gatB, Aspartyl/glutamyl-tRNA(Asn/Gln) amidotransferase subunit B (Q2FQM1; by sequence model)
- Methanothermobacter thermautotrophicus (strain ATCC 29096 / DSM 1053 / JCM 10044 / NBRC 100330 / Delta H) (Methanobacterium thermoautotrophicum): gatB, Aspartyl/glutamyl-tRNA(Asn/Gln) amidotransferase subunit B (O27341; by sequence model)
- Methylacidiphilum infernorum (isolate V4) (Methylokorus infernorum (strain V4)): gatB, Aspartyl/glutamyl-tRNA(Asn/Gln) amidotransferase subunit B (B3DWT5; by sequence model)
- Methylobacillus flagellatus (strain ATCC 51484 / DSM 6875 / VKM B-1610 / KT): gatB, Aspartyl/glutamyl-tRNA(Asn/Gln) amidotransferase subunit B (Q1GYD4; by sequence model)
- Methylobacterium nodulans (strain LMG 21967 / CNCM I-2342 / ORS 2060): gatB, Aspartyl/glutamyl-tRNA(Asn/Gln) amidotransferase subunit B (B8IL55; by sequence model)
- Methylobacterium radiotolerans (strain ATCC 27329 / DSM 1819 / JCM 2831 / NBRC 15690 / NCIMB 10815 / 0-1): gatB, Aspartyl/glutamyl-tRNA(Asn/Gln) amidotransferase subunit B (B1LUB2; by sequence model)
- Methylobacterium sp. (strain 4-46): gatB, Aspartyl/glutamyl-tRNA(Asn/Gln) amidotransferase subunit B (B0UHC4; by sequence model)
- Methylocella silvestris (strain DSM 15510 / CIP 108128 / LMG 27833 / NCIMB 13906 / BL2): gatB, Aspartyl/glutamyl-tRNA(Asn/Gln) amidotransferase subunit B (B8EPC0; by sequence model)
- Methylococcus capsulatus (strain ATCC 33009 / NCIMB 11132 / Bath): gatB, Aspartyl/glutamyl-tRNA(Asn/Gln) amidotransferase subunit B (Q60CK9; by sequence model)
- Methylorubrum extorquens (strain CM4 / NCIMB 13688) (Methylobacterium extorquens): gatB, Aspartyl/glutamyl-tRNA(Asn/Gln) amidotransferase subunit B (B7KTR5; by sequence model)
- Methylorubrum extorquens (strain PA1) (Methylobacterium extorquens): gatB, Aspartyl/glutamyl-tRNA(Asn/Gln) amidotransferase subunit B (A9VWZ8; by sequence model)
- Methylorubrum populi (strain ATCC BAA-705 / NCIMB 13946 / BJ001) (Methylobacterium populi): gatB, Aspartyl/glutamyl-tRNA(Asn/Gln) amidotransferase subunit B (B1ZIK6; by sequence model)
- Moorella thermoacetica (strain ATCC 39073 / JCM 9320): gatB, Aspartyl/glutamyl-tRNA(Asn/Gln) amidotransferase subunit B (Q2RGY5; by sequence model)
- Moraxella catarrhalis (Branhamella catarrhalis): gatB, Aspartyl/glutamyl-tRNA(Asn/Gln) amidotransferase subunit B (Q49092; by sequence model)
- Mycobacterium avium (strain 104): gatB, Aspartyl/glutamyl-tRNA(Asn/Gln) amidotransferase subunit B (A0QJD1; by sequence model)
- Mycobacterium bovis (strain ATCC BAA-935 / AF2122/97): gatB, Aspartyl/glutamyl-tRNA(Asn/Gln) amidotransferase subunit B (P64200; by sequence model)
- Mycobacterium bovis (strain BCG / Pasteur 1173P2): gatB, Aspartyl/glutamyl-tRNA(Asn/Gln) amidotransferase subunit B (A1KN04; by sequence model)
- Mycobacterium bovis (strain BCG / Tokyo 172 / ATCC 35737 / TMC 1019): gatB, Aspartyl/glutamyl-tRNA(Asn/Gln) amidotransferase subunit B (C1AGC5; by sequence model)
- Mycobacterium leprae (strain Br4923): gatB, Aspartyl/glutamyl-tRNA(Asn/Gln) amidotransferase subunit B (B8ZS22; by sequence model)
- Mycobacterium leprae (strain TN): gatB, Aspartyl/glutamyl-tRNA(Asn/Gln) amidotransferase subunit B (O33107; by sequence model)
- Mycobacterium sp. (strain JLS): gatB, Aspartyl/glutamyl-tRNA(Asn/Gln) amidotransferase subunit B (A3PXN5; by sequence model)
- Mycobacterium sp. (strain KMS): gatB, Aspartyl/glutamyl-tRNA(Asn/Gln) amidotransferase subunit B (A1UE81; by sequence model)
- Mycobacterium sp. (strain MCS): gatB, Aspartyl/glutamyl-tRNA(Asn/Gln) amidotransferase subunit B (Q1BAT1; by sequence model)
- Mycobacterium tuberculosis (strain ATCC 25177 / H37Ra): gatB, Aspartyl/glutamyl-tRNA(Asn/Gln) amidotransferase subunit B (A5U721; by sequence model)
- Mycobacterium tuberculosis (strain ATCC 25618 / H37Rv): gatB, Aspartyl/glutamyl-tRNA(Asn/Gln) amidotransferase subunit B (P9WN61; by sequence model)
- Mycobacterium tuberculosis (strain CDC 1551 / Oshkosh): gatB, Aspartyl/glutamyl-tRNA(Asn/Gln) amidotransferase subunit B (P9WN60; by sequence model)
- Mycolicibacterium paratuberculosis (strain ATCC BAA-968 / K-10) (Mycobacterium paratuberculosis): gatB, Aspartyl/glutamyl-tRNA(Asn/Gln) amidotransferase subunit B (P61346; by sequence model)
- Mycolicibacterium smegmatis (strain ATCC 700084 / mc(2)155) (Mycobacterium smegmatis): gatB, Aspartyl/glutamyl-tRNA(Asn/Gln) amidotransferase subunit B (A0QUX1; by sequence model)
- Mycoplasma capricolum subsp. capricolum (strain California kid / ATCC 27343 / NCTC 10154): gatB, Aspartyl/glutamyl-tRNA(Asn/Gln) amidotransferase subunit B (Q2SRE4; by sequence model)
- Mycoplasma mobile (strain ATCC 43663 / 163K / NCTC 11711) (Mesomycoplasma mobile): gatB, Aspartyl/glutamyl-tRNA(Asn/Gln) amidotransferase subunit B (Q6KHR6; by sequence model)
- Mycoplasma mycoides subsp. mycoides SC (strain CCUG 32753 / NCTC 10114 / PG1): gatB, Aspartyl/glutamyl-tRNA(Asn/Gln) amidotransferase subunit B (P61345; by sequence model)
- Mycoplasmoides gallisepticum (strain R(low / passage 15 / clone 2)) (Mycoplasma gallisepticum): gatB, Aspartyl/glutamyl-tRNA(Asn/Gln) amidotransferase subunit B (Q7NAN0; by sequence model)
- Mycoplasmoides genitalium (strain ATCC 33530 / DSM 19775 / NCTC 10195 / G37) (Mycoplasma genitalium): gatB, Aspartyl/glutamyl-tRNA(Asn/Gln) amidotransferase subunit B (P47346; by sequence model)
- Mycoplasmoides pneumoniae (strain ATCC 29342 / M129 / Subtype 1) (Mycoplasma pneumoniae): gatB, Aspartyl/glutamyl-tRNA(Asn/Gln) amidotransferase subunit B (P75533; by sequence model)
- Mycoplasmopsis agalactiae (strain NCTC 10123 / CIP 59.7 / PG2) (Mycoplasma agalactiae): gatB, Aspartyl/glutamyl-tRNA(Asn/Gln) amidotransferase subunit B (A5IZF7; by sequence model)
- Mycoplasmopsis pulmonis (strain UAB CTIP) (Mycoplasma pulmonis): gatB, Aspartyl/glutamyl-tRNA(Asn/Gln) amidotransferase subunit B (Q98R09; by sequence model)
- Mycoplasmopsis synoviae (strain 53) (Mycoplasma synoviae): gatB, Aspartyl/glutamyl-tRNA(Asn/Gln) amidotransferase subunit B (Q4A6V9; by sequence model)
- Myxococcus xanthus (strain DK1622): gatB, Aspartyl/glutamyl-tRNA(Asn/Gln) amidotransferase subunit B (Q1DCA2; by sequence model)
- Natronomonas pharaonis (strain ATCC 35678 / DSM 2160 / CIP 103997 / JCM 8858 / NBRC 14720 / NCIMB 2260 / Gabara) (Halobacterium pharaonis): gatB, Aspartyl/glutamyl-tRNA(Asn/Gln) amidotransferase subunit B (Q3IT33; by sequence model)
- Neisseria gonorrhoeae (strain ATCC 700825 / FA 1090): gatB, Aspartyl/glutamyl-tRNA(Asn/Gln) amidotransferase subunit B (Q5F8V0; by sequence model)
- Neisseria gonorrhoeae (strain NCCP11945): gatB, Aspartyl/glutamyl-tRNA(Asn/Gln) amidotransferase subunit B (B4RM87; by sequence model)
- Neisseria meningitidis serogroup A / serotype 4A (strain DSM 15465 / Z2491): gatB, Aspartyl/glutamyl-tRNA(Asn/Gln) amidotransferase subunit B (Q9JTZ3; by sequence model)
- Neisseria meningitidis serogroup B (strain ATCC BAA-335 / MC58): gatB, Aspartyl/glutamyl-tRNA(Asn/Gln) amidotransferase subunit B (Q9JYZ7; by sequence model)
- Neisseria meningitidis serogroup C (strain 053442): gatB, Aspartyl/glutamyl-tRNA(Asn/Gln) amidotransferase subunit B (A9M005; by sequence model)
- Neisseria meningitidis serogroup C / serotype 2a (strain ATCC 700532 / DSM 15464 / FAM18): gatB, Aspartyl/glutamyl-tRNA(Asn/Gln) amidotransferase subunit B (A1KUI0; by sequence model)
- Nitratidesulfovibrio vulgaris (strain ATCC 29579 / DSM 644 / CCUG 34227 / NCIMB 8303 / VKM B-1760 / Hildenborough) (Desulfovibrio vulgaris): gatB, Aspartyl/glutamyl-tRNA(Asn/Gln) amidotransferase subunit B (Q72AV5; by sequence model)
- Nitratidesulfovibrio vulgaris (strain DP4) (Desulfovibrio vulgaris): gatB, Aspartyl/glutamyl-tRNA(Asn/Gln) amidotransferase subunit B (A1VCY2; by sequence model)
- Nitratidesulfovibrio vulgaris (strain DSM 19637 / Miyazaki F) (Desulfovibrio vulgaris): gatB, Aspartyl/glutamyl-tRNA(Asn/Gln) amidotransferase subunit B (B8DKV6; by sequence model)
- Nitrobacter hamburgensis (strain DSM 10229 / NCIMB 13809 / X14): gatB, Aspartyl/glutamyl-tRNA(Asn/Gln) amidotransferase subunit B (Q1QL34; by sequence model)
- Nitrobacter winogradskyi (strain ATCC 25391 / DSM 10237 / CIP 104748 / NCIMB 11846 / Nb-255): gatB, Aspartyl/glutamyl-tRNA(Asn/Gln) amidotransferase subunit B (Q3SR35; by sequence model)
- Nitrosococcus oceani (strain ATCC 19707 / BCRC 17464 / JCM 30415 / NCIMB 11848 / C-107): gatB, Aspartyl/glutamyl-tRNA(Asn/Gln) amidotransferase subunit B (Q3J9M1; by sequence model)
- Nitrosomonas europaea (strain ATCC 19718 / CIP 103999 / KCTC 2705 / NBRC 14298): gatB, Aspartyl/glutamyl-tRNA(Asn/Gln) amidotransferase subunit B (Q82T56; by sequence model)
- Nitrosomonas eutropha (strain DSM 101675 / C91 / Nm57): gatB, Aspartyl/glutamyl-tRNA(Asn/Gln) amidotransferase subunit B (Q0AFP3; by sequence model)
- Nitrosospira multiformis (strain ATCC 25196 / NCIMB 11849 / C 71): gatB, Aspartyl/glutamyl-tRNA(Asn/Gln) amidotransferase subunit B (Q2YC90; by sequence model)
- Nocardia farcinica (strain IFM 10152): gatB, Aspartyl/glutamyl-tRNA(Asn/Gln) amidotransferase subunit B (Q5YRV4; by sequence model)
- Nocardioides sp. (strain ATCC BAA-499 / JS614): gatB, Aspartyl/glutamyl-tRNA(Asn/Gln) amidotransferase subunit B (A1SMA0; by sequence model)
- Nostoc punctiforme (strain ATCC 29133 / PCC 73102): gatB, Aspartyl/glutamyl-tRNA(Asn/Gln) amidotransferase subunit B (B2J8F0; by sequence model)
- Nostoc sp. (strain PCC 7120 / SAG 25.82 / UTEX 2576): gatB, Aspartyl/glutamyl-tRNA(Asn/Gln) amidotransferase subunit B (Q8YX22; by sequence model)
- Novosphingobium aromaticivorans (strain ATCC 700278 / DSM 12444 / CCUG 56034 / CIP 105152 / NBRC 16084 / F199): gatB, Aspartyl/glutamyl-tRNA(Asn/Gln) amidotransferase subunit B (Q2G4F6; by sequence model)
- Oceanobacillus iheyensis (strain DSM 14371 / CIP 107618 / JCM 11309 / KCTC 3954 / HTE831): gatB, Aspartyl/glutamyl-tRNA(Asn/Gln) amidotransferase subunit B (Q8ES77; by sequence model)
- Oenococcus oeni (strain ATCC BAA-331 / PSU-1): gatB, Aspartyl/glutamyl-tRNA(Asn/Gln) amidotransferase subunit B (Q04DD2; by sequence model)
- Oleidesulfovibrio alaskensis (strain ATCC BAA-1058 / DSM 17464 / G20) (Desulfovibrio alaskensis): gatB, Aspartyl/glutamyl-tRNA(Asn/Gln) amidotransferase subunit B (Q30Y35; by sequence model)
- Opitutus terrae (strain DSM 11246 / JCM 15787 / PB90-1): gatB, Aspartyl/glutamyl-tRNA(Asn/Gln) amidotransferase subunit B (B1ZQN4; by sequence model)
- Orientia tsutsugamushi (strain Boryong) (Rickettsia tsutsugamushi): gatB, Aspartyl/glutamyl-tRNA(Asn/Gln) amidotransferase subunit B (A5CEC9; by sequence model)
- Orientia tsutsugamushi (strain Ikeda) (Rickettsia tsutsugamushi): gatB, Aspartyl/glutamyl-tRNA(Asn/Gln) amidotransferase subunit B (B3CQQ8; by sequence model)
- Paenarthrobacter aurescens (strain TC1): gatB, Aspartyl/glutamyl-tRNA(Asn/Gln) amidotransferase subunit B (A1R4R2; by sequence model)
- Paraburkholderia phymatum (strain DSM 17167 / CIP 108236 / LMG 21445 / STM815) (Burkholderia phymatum): gatB, Aspartyl/glutamyl-tRNA(Asn/Gln) amidotransferase subunit B (B2JJW3; by sequence model)
- Paraburkholderia phytofirmans (strain DSM 17436 / LMG 22146 / PsJN) (Burkholderia phytofirmans): gatB, Aspartyl/glutamyl-tRNA(Asn/Gln) amidotransferase subunit B (B2T1M5; by sequence model)
- Paraburkholderia xenovorans (strain LB400): gatB, Aspartyl/glutamyl-tRNA(Asn/Gln) amidotransferase subunit B (Q146Y4; by sequence model)
- Paramagnetospirillum magneticum (strain ATCC 700264 / AMB-1) (Magnetospirillum magneticum): gatB, Aspartyl/glutamyl-tRNA(Asn/Gln) amidotransferase subunit B (Q2W6Y7; by sequence model)
- Parasynechococcus marenigrum (strain WH8102): gatB, Aspartyl/glutamyl-tRNA(Asn/Gln) amidotransferase subunit B (Q7U3S3; by sequence model)
- Pediococcus pentosaceus (strain ATCC 25745 / CCUG 21536 / LMG 10740 / 183-1w): gatB, Aspartyl/glutamyl-tRNA(Asn/Gln) amidotransferase subunit B (Q03EG6; by sequence model)
- Pelagibacter ubique (strain HTCC1062): gatB, Aspartyl/glutamyl-tRNA(Asn/Gln) amidotransferase subunit B (Q4FLQ8; by sequence model)
- Pelobacter propionicus (strain DSM 2379 / NBRC 103807 / OttBd1): gatB, Aspartyl/glutamyl-tRNA(Asn/Gln) amidotransferase subunit B (A1ATL4; by sequence model)
- Pelodictyon phaeoclathratiforme (strain DSM 5477 / BU-1): gatB, Aspartyl/glutamyl-tRNA(Asn/Gln) amidotransferase subunit B (B4SBR1; by sequence model)
- Pelotomaculum thermopropionicum (strain DSM 13744 / JCM 10971 / SI): gatB, Aspartyl/glutamyl-tRNA(Asn/Gln) amidotransferase subunit B (A5CZ96; by sequence model)
- Persephonella marina (strain DSM 14350 / EX-H1): gatB, Aspartyl/glutamyl-tRNA(Asn/Gln) amidotransferase subunit B (C0QUH9; by sequence model)
- Picosynechococcus sp. (strain ATCC 27264 / PCC 7002 / PR-6) (Agmenellum quadruplicatum): gatB, Aspartyl/glutamyl-tRNA(Asn/Gln) amidotransferase subunit B (B1XKN8; by sequence model)
